CaM-KII group
Mus musculus, Phospho.ELM

Substrates and sites (1):
- Vim (vimentin): S39 SYVTTSTRTYSLGSALRPSTS; S83 SVPGVRLLQDSVDFSLADAIN; PMID 1850997
